zinc finger CCHC domain-containing protein 3
KEGG ortholog K27162
Symbol: ZCCHC3

## Pathways
* Cytosolic DNA-sensing pathway (map04623)

## Genes in model organisms
* Homo sapiens (human): ZCCHC3
* Mus musculus (house mouse): Zcchc3
* Rattus norvegicus (rat): Zcchc3

## References
* Lian H et al. ZCCHC3 is a co-sensor of cGAS for dsDNA recognition in innate immune response. Nat Commun 9:3349 (2018) PMID:30135424
